MKH2-4 (cpd32395) in ModelSEED biochemistry

formula C31H42O2, charge 0, mass 446.672; SMILES CC(C)=CCC/C(C)=C/CC/C(C)=C/CC/C(C)=C/Cc1c(C)c(O)c2ccccc2c1O; InChIKey NIOZAZRLJCBEGX-GHDNBGIDSA-N

Synonyms: menaquinol(4); menaquinol-4

MetaCyc CPD-21305

Formed in:
- S-Adenosyl-L-methionine + DMKH2-4 <=> S-Adenosyl-homocysteine + H+ + MKH2-4 (rxn40594, EC 2.1.1.163)
- Geranylgeranyl diphosphate + Menadiol => PPi + MKH2-4 (rxn46302, EC 2.5.1.M22)